“Immune Gate” of psychopathology – mechanisms of gut derived immune activation leading to psychiatric manifestations
“Immune Gate” of Psychopathology—The Role of Gut Derived Immune Activation in Major Psychiatric Disorders. Leszek Rudzki, et al. Front Psychiatry. 2018;9:205. PMC5987016, F1

“Immune Gate” of psychopathology – mechanisms of gut derived immune activation leading to psychiatric manifestations. Image generated using Servier Medical Art. 1: Various detrimental factors compromising intestinal barrier lead to increased intestinal permeability. 2: Increased intestinal permeability is as a source of food derived and microbial, bacterial, parasitic antigens, and subsequent activation of inflammatory response with production of immunoglobulins against those antigens. Other markers of increased intestinal permeability. 3: Detrimental for the brain immune consequences of gut derived antigens modulate neuro-psychiatric symptomatology. 4: Peripheral autoimmunity (via molecular mimicry, covalent binding) due to various gut derived antigens and further activation of inflammatory response detrimental to CNS via e.g., pro-inflammatory cytokines, activation, and changes in kynurenic pathway metabolism. 5: Factors compromising blood-brain-barrier contribute to the periphery-derived activation of inflammatory response and its psychiatric and neurological manifestations. CRH, corticoliberin; SIBO, small intestine bacterial overgrowth; NF-κB, nuclear factor kappa B; NSAIDs, non-steroidal anti-inflammatory drugs; IgA, IgE, IgG, IgM, immunoglobulin A, E, G, M; LPS, bacterial lipopolysaccharide; LBP, lipopolysaccharide binding protein; sCD14, soluble CD14; NMDAR, N-methyl-D-aspartate glutamate receptor; MBP, myelin basic protein; MAG, myelin-associated glycoprotein; GM1, ganglioside; SULF, sufatide; CONSO4, chondroitin sulfate; MOG, myelin oligodendrocyte glycoprotein; α,β-CRYS, α,β-crystallin; NAFP, neurofilament proteins; CPP, Chlamydia pneumoniae; STM6P, streptococcal M protein; BTN, milk butyrophilin; DPP IV, dipeptidyl peptidase IV (synonym of CD26); 51Cr-EDTA, chromium ethylenediaminetetraacetic acid; ASCA, IgG to Saccharomyces cerevisiae; TLR4, Toll-like receptor 4.

Text mining of the figure suggests these Homo sapiens genes: LBP, CRH, MOG, MAG, MBP, CPP, CD69, TLR4
